Mitochondrial DNA Instability in Mammalian Cells
Mitochondrial DNA Instability in Mammalian Cells. Gustavo Carvalho, et al. Antioxid Redox Signal.  May 2022;36(13-15):885-905. PMC9127837, F5

Schematic representation of putative mtDNA repair pathways. For the MMR (left panel), YB-1 is the only mitochondrial MMR-specific protein identified. The ExoG nuclease is found in mitochondria, but its role in MMR still lacks some evidence. BER (middle panel) responds to small base modifications, and proteins for all steps of this pathway are found in mitochondria. A range of DNA glycosylases with distinct substrate specificities can excise the damaged base; some glycosylases such as OGG1 can also incise the DNA backbone to allow excision of the AP-site. DNA synthesis occurs after end processing (details not shown). Long-patch BER involves nucleases such as FEN1, DNA2, or ExoG to remove the flap generated during strand displacement synthesis. DSB repair (right panel) has not been conclusively reported in mitochondria, but in the nucleus it occurs via HR, NHEJ, or its sub-pathway, MMEJ. Some factors of these DSB repair pathways, such as Polθ that may act in MMEJ or the HR factor Rad51, and end resection proteins Mre11, DNA2, and BRCA1 are found in mitochondria, although their roles in this organelle remain elusive. Intermediate steps that lack evidence are in gray. In all repair pathways, LIG3 is believed to catalyze the ligation step. HR, homologous recombination; LIG3, ligase 3; MMR, mismatch repair; NHEJ, non-homologous end joining; OGG1, 8-oxoguanine glycosylase. Color images are available online.

Text mining of the figure suggests these Homo sapiens genes: EXOG, LIG3, MUTYH, OGG1, NEIL2, NTHL1, NEIL1, DNA2, FEN1, POLE, BRCA1, MRE11, RAD51
